Protein: PCNA (proliferating cell nuclear antigen)
Species: Homo sapiens
Database: PhosphoSitePlus regulatory sites
Protein type: Cell cycle regulation; DNA replication
UniProt: P12004

Modified sites with a known effect (7):
- Y60 phosphorylation: RSEGFDTyRCDRNLA | domain PCNA_N | function: ubiquitination | process: cell cycle regulation | PMID 28924044
- Y133 phosphorylation: LGIPEQEySCVVKMP | domain PCNA_C | function: ubiquitination | process: cell cycle regulation | PMID 28924044
- K164 sumoylation: AVVISCAkDGVKFSA | domain PCNA_C | process: DNA repair, altered | note: promote DNA-damage independent spontaneous mutagenesis during replication-defects | PMID 16957771
- K164 ubiquitylation: AVVISCAkDGVKFSA | domain PCNA_C | function: protein degradation; molecular association, regulation; ubiquitination | process: cell cycle regulation; carcinogenesis, inhibited; apoptosis, induced; cell growth, inhibited; signaling pathway regulation; DNA repair, induced; DNA repair, altered; apoptosis, inhibited; DNA repair, inhibited | protein binding: POLH (induced); POLD1 (induced); WRNIP1 (induced) | other binding: DNA (induced) | note: AKT inhibitors can by selectively killing homologous recombination (HR)-de?cient cells by inhibition of PCNA ubiquitylation; PCNA drive USP1 dependency in BRCA1/2 mutant tumors, USP1 inhibition and DNA damage leads to apoptosis | PMID 12226657; 16482220; 16957771; 17130289; 18719106; 20129063; 22157819; 22692198; 23076824; 23761444; 26503230; 26549024; 27502483; 27753536; 28458162; 28481910; 29281621; 30705406; 36228090
- Y211 phosphorylation: QLTFALRyLNFFTKA | domain PCNA_C | function: molecular association, regulation; protein stabilization; ubiquitination | process: carcinogenesis, induced; cell growth, induced; DNA repair, inhibited | protein binding: CUL4A (disrupted) | PMID 17115032; 22692198; 25825764; 28102297
- K248 methylation: IADMGHLkYYLAPKI | domain PCNA_C | function: protein stabilization; molecular association, regulation; ubiquitination | process: cell cycle regulation; carcinogenesis, induced; DNA repair, induced; cell growth, induced | protein binding: FEN1 (induced) | note: inhibits ubiquitination, regulates DNA replication | PMID 22556262
- Y250 phosphorylation: DMGHLKYyLAPKIED | domain PCNA_C | function: ubiquitination | process: cell cycle regulation | PMID 28924044
